Increased, Intracellular Calcium overload leads to Endoplasmic reticulum stress
Key event relationship 2710, AOP-Wiki
Upstream event: Increased, Intracellular Calcium overload
Downstream event: Endoplasmic reticulum stress

Part of:
- Calcium overload in dopaminergic neurons of the substantia nigra leading to parkinsonian motor deficits (AOP 464)